Causal activity model. Organism: Danio rerio.

1. activity of pdx1 [mutant phenotype: PMID 35100334]
   is causally upstream of or within pronephros development [mutant phenotype: PMID 35100334]
Other statements:
- molecular_function
- pdx1
- pronephros development

Gene products: pdx1

Model: Pronephros development enabled by pdx1 Drer